Reaction: UDP + H(+) + brassinolide-23-O-glucoside = UDP-alpha-D-glucose + brassinolide
Mass and charge balanced.
Compounds:
- UDP (MNXM1102128; chebi:58223), C9H11N2O12P2, charge -3, SMILES O=C1C=CN([C@@H]2O[C@H](COP(=O)([O-])OP(=O)([O-])[O-])[C@@H](O)[C@H]2O)C(=O)N1
- H(+) (MNXM1; mnx:PROTON), H, charge 1, SMILES [H+]
- brassinolide-23-O-glucoside (MNXM97932; metacycM:CPDQT-523), C34H58O11, charge 0, SMILES CC(C)[C@H](C)[C@@H](O[C@H]1O[C@H](CO)[C@@H](O)[C@H](O)[C@H]1O)[C@H](O)[C@@H](C)C1CC[C@H]2C3COC(=O)[C@H]4C[C@H](O)[C@H](O)C[C@]4(C)C3CC[C@]12C
- UDP-alpha-D-glucose (MNXM1364019; chebi:58885), C15H22N2O17P2, charge -2, SMILES O=C1C=CN([C@@H]2O[C@H](COP(=O)([O-])OP(=O)([O-])O[C@H]3O[C@H](CO)[C@@H](O)[C@H](O)[C@H]3O)[C@@H](O)[C@H]2O)C(=O)N1
- brassinolide (MNXM739698; chebi:28277), C28H48O6, charge 0, SMILES CC(C)[C@H](C)[C@@H](O)[C@H](O)[C@@H](C)[C@H]1CC[C@H]2[C@@H]3COC(=O)[C@H]4C[C@H](O)[C@H](O)C[C@]4(C)[C@H]3CC[C@]12C

The same reaction in each source database:
- MetaCyc: UDP-alpha-D-glucose + brassinolide => brassinolide-23-O-glucoside + UDP + H+
- ModelSEED: Brassinolide + UDP-GLUCOSE = UDP + brassinolide-23-O-glucoside
- ModelSEED: UDP-glucose + Brassinolide = UDP + brassinolide-23-O-glucoside

Names: RXNQT-4397.c; RXNQT-4397.c.metaexp.CPD-12575
EC numbers: 2.4.1.-; 2.4.1.M78
Source identifiers: MetaCyc RXNQT-4397, ModelSEED rxn27090, ModelSEED rxn37544
MetaNetX MNXR144166
